Enzyme class EC 2.10.1.-: Transferases > Transferring molybdenum- or tungsten-containing groups > Molybdenumtransferases or tungstentransferases with sulfide groups as acceptors

Members:

- EC 2.10.1.1: molybdopterin molybdotransferase. adenylyl-molybdopterin + molybdate = Mo-molybdopterin + AMP + H(+)
